Pathway figure: Toll-Like Receptors as a Therapeutic Target in the Era of Immunotherapies
Paper: Toll-Like Receptors as a Therapeutic Target in the Era of Immunotherapies. Mariya Farooq, et al. Front Cell Dev Biol. 2021;9:756315. PMC8522911, F1
Text mining of the figure suggests these Homo sapiens genes: TAB1, IRF3, IRF7, TLR3, TLR7, MYD88, TLR8, TLR1, TLR2, TLR4, TLR6, TLR5, IRAK1, IRAK4, TRAF6
Text mining of the figure suggests these Mus musculus genes: Tab1, Irf3, Irf7, pr, Tlr3, Tlr7, Myd88, Tlr8, Tlr1, Tlr2, Tlr4, Tlr6, Tlr5, Irak1, Irak4, Traf6

Caption: The Toll-like receptor (TLR) signaling pathway. TLRs are categorized into two groups depending upon whether they utilize a MyD88-dependent pathway or a TRIF-dependent pathway. TLRs 1,2, and 5–9 transmit signals through a MyD88-dependent pathway, whereas TLR3 signaling is mediated by a MyD88-independent pathway. By contrast, TLR4 can signal through MyD88-dependent and MyD88-independent pathways. In case of MyD88-dependent signaling, IL-1R-associated kinases 1/4 (IRAK1/4) recruit TNF receptor–associated factor 6 (TRAF6). TRAF6 can also stimulate interferon signaling by recruitment of IRFs. TRAF6 activates TAK1 which activates two distinct pathways, one of which leads to the activation of the IKK complex-NF-κB pathway and the other to the activation of the mitogen activated protein kinases (MAPKs). The catalytic subunits IKKα, IKKβ, and IKKγ make up the IKK complex. IKKβ is also activated by TAK1. The IKK complex phosphorylates the NF-κB inhibitory protein IκBα, which is then degraded by the proteasome, allowing NF-κB to enter the nucleus. TAK1 activation triggers the activation of MAPK family members leads to the activation of transcription factors such cyclic AMP-responsive element-binding protein (CREB), and activator protein 1 (AP-1). CREB, AP-1 and NF-κB then stimulate proinflammatory mediators and interferons. However, in case of TRIF-dependent signaling, IRF3 and IRF7 are recruited which lead to secretion of type 1 and type 3 interferon.
